Reaction: D-mannitol + 2 an oxidized c-type cytochrome = D-fructose + 2 H(+) + 2 Cytochromes-C-Reduced
Mass and charge balanced.
Compounds:
- D-mannitol (MNXM1104590; chebi:16899), C6H14O6, charge 0, SMILES OC[C@@H](O)[C@@H](O)[C@H](O)[C@H](O)CO
- an oxidized c-type cytochrome (MNXM230; metacycM:Cytochromes-C-Oxidized), C34H32FeN4O4S2*2, charge -1, SMILES [*]SC(C)C1=C(C)C2=CC3=C(C(C)S[*])C(C)=C4C=C5C(C)=C(CCC(=O)[O-])C6=[N+]5[Fe-]5(N7C(=CC1=[N+]25)C(C)=C(CCC(=O)[O-])C7=C6)N43
- D-fructose (MNXM1363862; chebi:37721), C6H12O6, charge 0, SMILES OC[C@H]1OC(O)(CO)[C@@H](O)[C@@H]1O
- H(+) (MNXM1; mnx:PROTON), H, charge 1, SMILES [H+]
- Cytochromes-C-Reduced (MNXM537; seedM:cpd26785), C34H32FeN4O4S2*2, charge -2, SMILES [*]SC(C)C1=C(C)C2=CC3=C(C(C)S[*])C(C)=C4C=C5C(C)=C(CCC(=O)[O-])C6=[N+]5[Fe-2]5(N2C1=CC1=C(C)C(CCC(=O)[O-])=C([CH+]6)N15)N43

The same reaction in each source database:
- ModelSEED: D-Mannitol + 2 Cytochromes-C-Oxidized = 2 H+ + C10906 + 2 Cytochromes-C-Reduced

Names: mannitol dehydrogenase (cytochrome)
EC numbers: 1.1.2.2 (mannitol dehydrogenase (cytochrome))
Source identifiers: ModelSEED rxn45877
MetaNetX MNXR186555
